One subsystem of OptFlux repository model iSR432, a genome-scale metabolic model of an organism that the file does not name: 3 reactions.

- Dethiobiotin + 2 Sulfur ⇌ Biotin + Hydrogen sulfide in the cytosol. biotinsynthase (EC 2.8.1.6), no gene assigned.
- NADP+ + sl-L ⇌ 3-Sulfopyruvate + H+ + NADPH in the cytosol. L-sulfolactatedehydrogenase(NADP+) (EC 1.1.1.272), no gene assigned.
- ATP C10H12N5O13P3 + Cobinamide + H+ ⇌ Adenosyl cobinamide + Inorganic triphosphate in the cytosol. Cobinamideadenyltransferase (EC 2.5.1.17), no gene assigned.

Subsystem: Vitamins and Cofactor Biosynthesis